Curated chemical-gene interactions, Comparative Toxicogenomics Database
Organism: Rattus norvegicus

Interactions in context:
- the compound binds to and results in decreased activity of ADRA2A protein (PMID 8397342)

Compound: Imiloxan (MeSH C044484)
